Synthesis of PE, PC, and PS in T
Phosphatidylethanolamine in Trypanosoma brucei Is Organized in Two Separate Pools and Is Synthesized Exclusively by the Kennedy Pathway. Aita Signorell, et al. J Biol Chem. 2008 Aug 29;283(35):23636-23644. PMC3259767, F7

Synthesis of PE, PC, and PS in T. brucei procyclic forms. Putative genes for all enzymes depicted in the scheme are present in the T. brucei genome and are indicated in parentheses below the respective names of the enzymes. AAG, alk-1-enyl-acylglycerol; DAG, diacylglycerol.
